# polysaccharide biosynthesis/export protein PslD
KEGG ortholog K20987
Symbol: pslD

Pathways
Biofilm formation - Pseudomonas aeruginosa (map02025)

Functional classification
KEGG Orthology (KO) > Brite Hierarchies > Protein families: signaling and cellular processes > Transporters
Transporters > Other transporters > Pores ion channels

Genes in model organisms
Pseudomonas aeruginosa PAO1: pslD

Cross-references
COG: COG1596
GO: 0015159
TC: 1.B.18

References
Campisano A et al. PslD is a secreted protein required for biofilm formation by Pseudomonas aeruginosa. Appl Environ Microbiol 72:3066-8 (2006) PMID:16598021
